# NECTIN4 homodimer

Organism: Homo sapiens
Source: CORUM
Cell line: HEK293 cells
Purification: cosedimentation; x-ray crystallography
Reference: PMID 22902367

Subunits (1):
- NECTIN4 (nectin cell adhesion molecule 4): Nectin-4; 2 copies

Functions: plasma membrane; cell-cell adhesion
